A drug

Properties:
Formula: C129H215N33O55
Exact mass: 3106.5041
Mol weight: 3108.28
Type: Peptide
Sequence: Ac-Ser Asp Ala Ala Val Asp Thr Ser Ser Glu Ile Thr Thr Lys Asp Leu Lys Glu Lys Lys Glu Val Val Glu Glu Ala Glu Asn

Efficacy:
Antineoplastic, Antiviral, Vaccine enhancement

The drug described above: Thymalfasin (USAN/INN)
KEGG drug D06116
Also called: Zadaxin (TN)

Classification:
Anatomical Therapeutic Chemical (ATC) classification > L ANTINEOPLASTIC AND IMMUNOMODULATING AGENTS > L03 IMMUNOSTIMULANTS > L03A IMMUNOSTIMULANTS > L03AX Other immunostimulants > L03AX25 Thymalfasin

Comment:
Hepatitis treatment, Infectious disease treatment
ATC code: L03AX25

Cross-references:
CAS: 62304-98-7
PubChem: 47207774
NIKKAJI: J562.406A
